Chaperonin-mediated protein folding

Organism: Homo sapiens
Source: Reactome R-HSA-390466; GO: protein folding (GO:0006457)

Part of: Protein folding
Child pathways:
- Association of TriC/CCT with target proteins during biosynthesis
- Cooperation of Prefoldin and TriC/CCT in actin and tubulin folding
- Cooperation of PDCL (PhLP1) and TRiC/CCT in G-protein beta folding

The eukaryotic chaperonin TCP-1 ring complex (TRiC/ CCT) plays an essential role in the folding of a subset of proteins prominent among which are the actins and tubulins (reviewed in Altschuler and Willison, 2008). CCT/TRiC is an example of a type II chaperonin, defined (in contrast to type I) as functioning in the absence of a cochaperonin. TriC/CCT is a multisubunit toroidal complex that forms a cylinder containing two back-to-back stacked rings enclosing a cavity where substrate folding occurs in an ATP dependent process (reviewed in Altschuler and Willison, 2008 ). CCT/TriC contains eight paralogous subunits that are conserved throughout eukaryotic organisms (Leroux and Hartl 2000; Archibald et al. 2001; Valpuesta et al. 2002). CCT-mediated folding of non-native substrate protein involves capture through hydrophobic contacts with multiple chaperonin subunits followed by transfer of the protein into the central ring cavity where it folds. Although folding is initiated within this central cavity, only 5%-20% of proteins that are released have partitioned to the native state. The remaining portion is then recaptured by other chaperonin molecules (Cowan and Lewis 2001). This cycling process may be repeated multiple times before a target protein partitions to the native state. In the cell, binding to CCT occurs via presentation of target protein bound to upstream chaperones. During translation, the emerging polypeptide chain may be transferred from the ribosome to CCT via the chaperone Prefoldin (Vainberg et al., 1998) or the Hsp70 chaperone machinery (Melville et al., 2003). While the majority of CCT substrates ultimately partition to the native state as soluble, monomeric proteins, alpha and beta tubulin are unusual in that they require additional cofactors that are required to assemble the tubulin heterodimer (Cowan and Lewis 2001).
PMID: 9630229, 12354605, 15519848, 18708324, 11580265, 11868281, 12697815, 10753735

Participating genes (sub-pathways included) (92): ACTB, AP3M1, ARFGEF2, CCNE1, CCNE2, CCT2, CCT3, CCT4, CCT5, CCT6A, CCT6B, CCT7, CCT8, CSNK2A1, CSNK2A2, CSNK2B, DCAF7, FBXL3, FBXL5, FBXO4, FBXO6, FBXW10, FBXW2, FBXW4, FBXW5, FBXW7, FBXW9, FKBP9, GAPDHS, GBA1, GNA11, GNA14, GNA15, GNAQ, GNB1, GNB2, GNB3, GNB4, GNB5, GNG10, GNG11, GNG12, GNG13, GNG2, GNG3, GNG4, GNG5, GNG7, GNG8, GNGT1, GNGT2, HDAC3, KIF13A, KIFC3, LONP2, NOP56, PDCL, PFDN1, PFDN2, PFDN4, PFDN5, PFDN6, RGS11, RGS6, RGS7, RGS9, SKIC2, SPHK1, STAT3, TCP1, TP53, TUBA1A, TUBA1B, TUBA1C, TUBA3C, TUBA3D, TUBA3E, TUBA4A, TUBA4B, TUBA8, TUBAL3, TUBB1, TUBB2A, TUBB2B, TUBB3, TUBB4A, TUBB4B, TUBB6, USP11, VBP1, WRAP53, XRN2